Pathway: D-ribose 5-phosphate biosynthesis
Organism: Methanothrix thermoacetophila (strain DSM 6194 / JCM 14653 / NBRC 101360 / PT) (Methanosaeta thermophila)

Class: Carbohydrate biosynthesis

Member: Bifunctional enzyme Fae/Hps, gene fae-hps (Mthe_0988), UniProt A0B7U9, EC 4.2.1.147, 4.1.2.43
  5,6,7,8-tetrahydromethanopterin + formaldehyde = 5,10-methylenetetrahydromethanopterin + H2O [RHEA:24678]
  D-ribulose 5-phosphate + formaldehyde = D-arabino-hex-3-ulose 6-phosphate [RHEA:25201]
  Evidence for the pathway: by sequence model
